decaprenoxanthin diglucoside biosynthesis (MetaCyc pathway)

5 reactions in ModelSEED biochemistry, ordered through shared intermediates.

1. H2O + DMAPP + Lycopene + Acceptor <=> PPi + Donor-H2 + nonaflavuxanthin
  unnamed reaction, rxn43435
2. H2O + DMAPP + Acceptor + nonaflavuxanthin <=> PPi + Donor-H2 + flavuxanthin
  unnamed reaction, rxn41160; EC 2.5.1.cb
3. flavuxanthin => (2R,6R,2'R,6'R)-decaprenoxanthin
  unnamed reaction, rxn44742; EC 5.5.1.M9
4. UDP-glucose + (2R,6R,2'R,6'R)-decaprenoxanthin <=> UDP + H+ + decaprenoxanthin beta-D-glucoside
  unnamed reaction, rxn42588; dG'0 -3.0 +/- 0.6 kcal/mol (eQuilibrator)
5. UDP-glucose + decaprenoxanthin beta-D-glucoside <=> UDP + H+ + decaprenoxanthin di-(beta-D)-glucoside
  unnamed reaction, rxn47871; dG'0 -3.0 +/- 0.6 kcal/mol (eQuilibrator)

Classes: C50 Carotenoid Biosynthesis; Carotenoid Biosynthesis; Terpenoid Biosynthesis; Secondary Metabolite Biosynthesis